One subsystem of OptFlux repository model iCyn731, a genome-scale metabolic model of an organism that the file does not name: 1 reaction and 1 gene.
The model file names no subsystems; reactions are grouped by the subsystem or pathway that their identifiers have in BiGG, VMH, KEGG or MetaCyc, so a group may be only a fragment of its pathway.

1. rxn03946, EC 2.1.1.38
   S-Adenosyl-L-methionine + N-Acetyl-O-demethylpuromycin <-> H+ + S-Adenosyl-homocysteine + N-Acetylpuromycin  (cytosol)
   Genes: Cyan7425_0692

Subsystem: Puromycin biosynthesis